Pathway: glycolysis
Organism: Methylocella silvestris (strain DSM 15510 / CIP 108128 / LMG 27833 / NCIMB 13906 / BL2)

Class: Carbohydrate degradation

Sub-pathway: D-glyceraldehyde 3-phosphate and glycerone phosphate from D-glucose
Step 2 of 4: Glucose-6-phosphate isomerase, gene pgi (Msil_1859), UniProt B8ENL8, EC 5.3.1.9
  alpha-D-glucose 6-phosphate = beta-D-fructose 6-phosphate [RHEA:11816]
  Location: Cytoplasm
  Evidence for the pathway: by sequence model

Sub-pathway: pyruvate from D-glyceraldehyde 3-phosphate
Step 3 of 5: 2,3-bisphosphoglycerate-dependent phosphoglycerate mutase, gene gpmA (Msil_3809), UniProt B8EML2, EC 5.4.2.11
  (2R)-2-phosphoglycerate = (2R)-3-phosphoglycerate [RHEA:15901]
  Evidence for the pathway: by sequence model
Step 4 of 5: Enolase, gene eno (Msil_0515), UniProt B8EJT3, EC 4.2.1.11
  (2R)-2-phosphoglycerate = phosphoenolpyruvate + H2O [RHEA:10164]
  Cofactors: Mg(2+)
  Location: Cytoplasm. Secreted. Cell surface
  Function: Catalyzes the reversible conversion of 2-phosphoglycerate (2-PG) into phosphoenolpyruvate (PEP). It is essential for the degradation of carbohydrates via glycolysis.
  Evidence for the pathway: by sequence model
